An enzyme class
Reactions measured:
- NADP+ + 6-Phospho-D-gluconate <-> H+ + NADPH + 6-Phospho-2-dehydro-D-gluconate
- NAD+ + 6-Phospho-D-gluconate <-> NADH + H+ + 6-Phospho-2-dehydro-D-gluconate

EC 1.1.1.43, phosphogluconate 2-dehydrogenase (SABIO-RK enzyme)
Other names: 6-phospho-D-gluconate:NAD(P)+ 2-oxidoreductase; 6-phosphogluconic dehydrogenase; phosphogluconate dehydrogenase; gluconate 6-phosphate dehydrogenase; 6-phosphogluconate dehydrogenase (NAD+); 2-keto-6-phosphogluconate reductase
Class: Oxidoreductases > Acting on the CH-OH group of donors > With NAD(+) or NADP(+) as acceptor